Class: catalytic receptor

Ligands:
1. Endogenous: IL-12 [IL12A|IL12B] (agonist; human)

Target: Interleukin-12 receptor
Family: IL-12 receptor family
Subunits: Interleukin-12 receptor, β1 subunit|Interleukin-12 receptor, β2 subunit